An enzyme

## Reaction
* L-arginine = D-arginine

## Reactions in KEGG
* L-Arginine <=> D-Arginine (R00567)
* L-Ornithine <=> D-Ornithine (R00672)

## Substrates
* L-arginine

## Products
* D-arginine

## Pathways
* D-Amino acid metabolism (map00470)
* Metabolic pathways (map01100)

The enzyme described above: arginine racemase
EC 5.1.1.9
Class: Isomerases > Racemases and epimerases > Acting on amino acids and derivatives
Systematic name: arginine racemase

## Comment
* A pyridoxal-phosphate protein.

## History
* EC 5.1.1.9 created 1972

## References
* Yorifuji T et al. Crystalline arginine racemase. Biochem Biophys Res Commun 34:760-4 (1969) PMID:5779761
